Pathway figure: Synthesis of a Benzodiazepine-derived Rhodium NHC Complex by C-H Bond Activation
Paper: PMC3010370
